# beta adrenergic receptor kinase 2
Class: enzyme
Family: Beta-adrenergic receptor kinases (βARKs)
Genes: human GRK3; mouse Grk3; rat Grk3

Ligands:
balanol (inhibitor, inhibition; pIC50 7.3; human; PMID 20128603)
compound 101 [PMID: 21596927] (inhibitor, inhibition, selective; pIC50 7.5; human; PMID 21596927)